chicanine
Homo sapiens, Comparative Toxicogenomics Database, MeSH C000592349

Interactions in context:
- chicanine inhibits the reaction [TGFB1 protein results in increased expression of IL25 protein] (PMID 35982617)
- chicanine inhibits the reaction [TGFB1 protein results in increased expression of IL33 protein] (PMID 35982617)
- chicanine inhibits the reaction [TGFB1 protein results in increased expression of MAPK1 protein] (PMID 35982617)
- chicanine inhibits the reaction [TGFB1 protein results in increased expression of MAPK14 protein] (PMID 35982617)
